MNXR170677: reaction in the MetaNetX namespace

Reaction: N(4)-{beta-D-GlcNAc-(1->2)-[beta-D-GlcNAc-(1->4)]-alpha-D-Man-(1->3)-[beta-D-GlcNAc-(1->2)-[beta-D-GlcNAc-(1->6)]-alpha-D-Man-(1->6)]-beta-D-Man-(1->4)-beta-D-GlcNAc-(1->4)-beta-D-GlcNAc}-L-asparaginyl-[protein] (MNXM1090873) + 4 UDP-alpha-D-galactose (MNXM1104754) = N(4)-{beta-D-Gal-(1->4)-beta-D-GlcNAc-(1->2)-[beta-D-Gal-(1->4)-beta-D-GlcNAc-(1->4)]-alpha-D-Man-(1->3)-[beta-D-Gal-(1->4)-beta-D-GlcNAc-(1->2)-[beta-D-Gal-(1->4)-beta-D-GlcNAc-(1->6)]-alpha-D-Man-(1->6)]-beta-D-Man-(1->4)-beta-D-GlcNAc-(1->4)-beta-D-GlcNAc}-L-asparaginyl-[protein] (MNXM1090899) + 4 UDP (MNXM1102128)
Not balanced or not checked.
Compounds:
- N(4)-{beta-D-GlcNAc-(1->2)-[beta-D-GlcNAc-(1->4)]-alpha-D-Man-(1->3)-[beta-D-GlcNAc-(1->2)-[beta-D-GlcNAc-(1->6)]-alpha-D-Man-(1->6)]-beta-D-Man-(1->4)-beta-D-GlcNAc-(1->4)-beta-D-GlcNAc}-L-asparaginyl-[protein] (MNXM1090873; rheaG:14377)
- UDP-alpha-D-galactose (MNXM1104754; chebi:66914), C15H22N2O17P2, charge -2, SMILES O=C1C=CN([C@@H]2O[C@H](COP(=O)([O-])OP(=O)([O-])O[C@H]3O[C@H](CO)[C@H](O)[C@H](O)[C@H]3O)[C@@H](O)[C@H]2O)C(=O)N1
- N(4)-{beta-D-Gal-(1->4)-beta-D-GlcNAc-(1->2)-[beta-D-Gal-(1->4)-beta-D-GlcNAc-(1->4)]-alpha-D-Man-(1->3)-[beta-D-Gal-(1->4)-beta-D-GlcNAc-(1->2)-[beta-D-Gal-(1->4)-beta-D-GlcNAc-(1->6)]-alpha-D-Man-(1->6)]-beta-D-Man-(1->4)-beta-D-GlcNAc-(1->4)-beta-D-GlcNAc}-L-asparaginyl-[protein] (MNXM1090899; rheaG:14443)
- UDP (MNXM1102128; chebi:58223), C9H11N2O12P2, charge -3, SMILES O=C1C=CN([C@@H]2O[C@H](COP(=O)([O-])OP(=O)([O-])[O-])[C@@H](O)[C@H]2O)C(=O)N1

The same reaction in each source database:
- Rhea 56260: N(4)-{beta-D-GlcNAc-(1->2)-[beta-D-GlcNAc-(1->4)]-alpha-D-Man-(1->3)-[beta-D-GlcNAc-(1->2)-[beta-D-GlcNAc-(1->6)]-alpha-D-Man-(1->6)]-beta-D-Man-(1->4)-beta-D-GlcNAc-(1->4)-beta-D-GlcNAc}-L-asparaginyl-[protein] + 4 UDP-alpha-D-galactose = N(4)-{beta-D-Gal-(1->4)-beta-D-GlcNAc-(1->2)-[beta-D-Gal-(1->4)-beta-D-GlcNAc-(1->4)]-alpha-D-Man-(1->3)-[beta-D-Gal-(1->4)-beta-D-GlcNAc-(1->2)-[beta-D-Gal-(1->4)-beta-D-GlcNAc-(1->6)]-alpha-D-Man-(1->6)]-beta-D-Man-(1->4)-beta-D-GlcNAc-(1->4)-beta-D-GlcNAc}-L-asparaginyl-[protein] + 4 UDP + 4 H(+)
